Organism: Homo sapiens

Regulation collected from pathway and interaction resources:
- SP1 (Transcription factor Sp1) induces transcription of [this gene product] [ExTRI, GEREDB, RegNetwork, TRED, TRRUST, DoRothEA confidence A; PMID 11574168, 20144149]
- AR (Androgen receptor) regulates transcription of [this gene product] [HTRIdb; PMID 20610535]
- HDAC1 (Histone deacetylase 1) represses transcription of [this gene product] [TRRUST; PMID 20144149]

Intercellular roles and location: ecm, ecm regulator, extracellular, intracellular, receptor, secreted, secreted enzyme, secreted peptidase

Target: MMP28
Identifier: Q9H239
Protein name: Matrix metalloproteinase-28